stachysalicyloid C biosynthetic gene cluster from Stachybotrys sp. g12 (MIBiG BGC0003109)

Organism: Stachybotrys sp. g12 (NCBI taxon 1718872)
Biosynthetic class: PKS, Type I (ketide length 8)
Locus: LC754785.1. Evidence linking the locus to the compound: Heterologous expression [doi:10.1021/jacs.3c02011]; In vitro expression [doi:10.1021/jacs.3c02011]
Annotation: completeness complete, quality high, entry pending.

Compounds
- stachysalicyloid C: C16H20O2, 244.3300 Da; class Cyclic polyketide, Linear polyketide; SMILES OC1=C(C=O)C(/C=C/C=C/CCCCC)=CC=C1; structure evidence: NMR [doi:10.1021/jacs.3c02011]

Only activity of 4 enzymes was investigated. Due to the number of tailoring genes nearby, it's very likely that this is not the end point of the pathway

Genes, in cluster order
- strA (BDX35601.1; 2426 aa, - strand): highly reducing polyketide synthase. predicted role: biosynthetic; domain order PKS_KS(Iterative-KS) - PKS_AT - PKS_DH - PKS_ER - PKS_KR - PKS_PP
- strB (BDX35602.1; 273 aa, + strand): alcohol dehydrogenase. predicted role: biosynthetic, additional; domain order PKS_KR
- strC (BDX35603.1; 207 aa, + strand): cupin domain-containing protein
- strD (BDX35604.1; 288 aa, - strand): short-chain dehydrogenase/reductase. predicted role: biosynthetic, additional
- strE (BDX35605.1; 211 aa, + strand): cupin domain-containing protein StrE
- strF (BDX35606.1; 525 aa, - strand): cytochrome P450 monooxygenase StrF. predicted role: biosynthetic, additional; domains p450
- strG (BDX35607.1; 552 aa, - strand): cytochrome P450 monooxygenase StrG. predicted role: biosynthetic, additional; domains p450
- strH (BDX35608.1; 265 aa, + strand): short-chain dehydrogenase/reductase StrH. predicted role: biosynthetic, additional; domain order PKS_KR
- strI (BDX35609.1; 433 aa, - strand): DMATS-type prenyltransferase StrI. predicted role: biosynthetic; domains dmat
- strJ (BDX35610.1; 514 aa, + strand): FAD-linked oxidoreductase StrJ. predicted role: biosynthetic, additional
- strK (BDX35611.1; 345 aa, + strand): short-chain dehydrogenase/reductase StrK. predicted role: biosynthetic, additional; domain order PKS_KR
- strL (BDX35612.1; 459 aa, - strand): transcription factor StrL
- strM (BDX35613.1; 341 aa, - strand): short-chain dehydrogenase/reductase StrM. predicted role: biosynthetic, additional
- strN (BDX35614.1; 836 aa, - strand): FAD-dependent monooxygenase StrN. predicted role: biosynthetic, additional; domains Trp_halogenase
- strO (BDX35615.1; 593 aa, + strand): transcription factor StrO
- strP (BDX35616.1; 271 aa, + strand): short-chain dehydrogenase/reductase StrP. predicted role: biosynthetic, additional
- strQ (BDX35617.1; 535 aa, + strand): FAD-linked oxidoreductase StrQ. predicted role: biosynthetic, additional
- strR (BDX35618.1; 296 aa, - strand): short-chain dehydrogenase/reductase StrR. predicted role: biosynthetic, additional; domain order PKS_KR

References: doi:10.1021/jacs.3c02011